Menaquinone biosynthesis in Mycobacterium tuberculosis (strain ATCC 25177 / H37Ra)

Class: Quinol/quinone metabolism

Member: o-succinylbenzoate synthase, gene menC (MRA_0560), UniProt A5TZT3, EC 4.2.1.113
  (1R,6R)-6-hydroxy-2-succinyl-cyclohexa-2,4-diene-1-carboxylate = 2-succinylbenzoate + H2O [RHEA:10196]
  Cofactors: a divalent metal cation
  Function: Converts 2-succinyl-6-hydroxy-2,4-cyclohexadiene-1-carboxylate (SHCHC) to 2-succinylbenzoate (OSB).
  Evidence for the pathway: by sequence model
Member: 2-succinyl-5-enolpyruvyl-6-hydroxy-3-cyclohexene-1-carboxylate synthase, gene menD (MRA_0562), UniProt A5TZT5, EC 2.2.1.9
  isochorismate + 2-oxoglutarate + H(+) = 5-enolpyruvoyl-6-hydroxy-2-succinyl-cyclohex-3-ene-1-carboxylate + CO2 [RHEA:25593]
  Cofactors: Mg(2+), Mn(2+), thiamine diphosphate
  Function: Catalyzes the thiamine diphosphate-dependent decarboxylation of 2-oxoglutarate and the subsequent addition of the resulting succinic semialdehyde-thiamine pyrophosphate anion to isochorismate to yield 2-succinyl-5-enolpyruvyl-6-hydroxy-3-cyclohexene-1-carboxylate (SEPHCHC).
  Evidence for the pathway: by sequence model

Sub-pathway: menaquinol from 1,4-dihydroxy-2-naphthoate
Step 2 of 2: Demethylmenaquinone methyltransferase, gene menG (MRA_0565), UniProt A5TZT8, EC 2.1.1.163
  a 2-demethylmenaquinol + S-adenosyl-L-methionine = a menaquinol + S-adenosyl-L-homocysteine + H(+) [RHEA:42640]
  Evidence for the pathway: by sequence model
